Expression and Role of Heparan Sulfated Proteoglycans in Pancreatic Cancer
Expression and Role of Heparan Sulfated Proteoglycans in Pancreatic Cancer. Simone Furini, et al. Front Oncol. 2021;11:695858. PMC8267412, F3

Proposed mechanism of KRAS-MAPK-PSD4-ARF6 driven recycling pathway to mediate SDC1 membrane localization and macropinocytosis in KRAS*-dependent PDAC cells ().

Candidate Homo sapiens genes, from OCR of the figure and alias matching: KRAS, PSD4, SDC1, ARF6
Candidate Mus musculus genes, from OCR of the figure and alias matching: Kras, Psd4, Sdc1, Arf6
